Pathway: CMP-3-deoxy-D-manno-octulosonate biosynthesis
Organism: Fusobacterium nucleatum subsp. nucleatum (strain ATCC 25586 / DSM 15643 / BCRC 10681 / CIP 101130 / JCM 8532 / KCTC 2640 / LMG 13131 / VPI 4355)

Class: Nucleotide-sugar biosynthesis

Sub-pathway: CMP-3-deoxy-D-manno-octulosonate from 3-deoxy-D-manno-octulosonate and CTP
Step 1 of 1: 3-deoxy-manno-octulosonate cytidylyltransferase, gene kdsB (FN0807), UniProt Q8RFA8, EC 2.7.7.38
  3-deoxy-alpha-D-manno-oct-2-ulosonate + CTP = CMP-3-deoxy-beta-D-manno-octulosonate + diphosphate [RHEA:23448]
  Location: Cytoplasm
  Evidence for the pathway: by sequence model
